# atroxase
EC 3.4.24.43
Class: Hydrolases > Acting on peptide bonds (peptidases) > Metalloendopeptidases

Reaction
  Cleavage of His5!Leu, Ser9!His, His10!Leu, Ala14!Leu and Tyr16!Leu of insulin B chain

Comment
  A nonhemorrhagic endopeptidase from the venom of the western diamondback rattlesnake (Crotalus atrox) that cleaves fibrinogen. In peptidase family M12 (astacin family)

Orthologs
  atroxase (K20747)

History
  EC 3.4.24.43 created 1992

References
  Willis TW and Tu AT. Purification and biochemical characterization of atroxase, a nonhemorrhagic fibrinolytic protease from western diamondback rattlesnake venom. Biochemistry 27:4769-77 (1988) PMID:3167016
